# TDE
KEGG compound C06636
Also called: DDD; 1,1-Dichloro-2,2-bis(4'-chlorophenyl)ethane; Dichlorodiphenyldichloroethane

[Properties]
Formula: C14H10Cl4
Exact mass: 317.9537
Mol weight: 320.03

[Reactions]
TDE <=> 1-Chloro-2,2-bis(4'-chlorophenyl)ethylene + Hydrochloric acid (R05384, EC 4.5.1.-)
DDT <=> TDE + Cl- (R05476)

[Classification]
Endocrine disrupting compounds > Pesticides and herbicides > Organochlorine pesticides

[Cross-references]
CAS: 72-54-8
PubChem: 8862
NIKKAJI: J2.378G
